Type: complex
Organism: Homo sapiens

Targets:
1. [this complex] increases the expression of SERPINE1 by transcriptional regulation. PMID 22198637

Regulator: CLOCK/BMAL2
Identifier: SIGNOR-C196
Members: CLOCK, ARNTL2